Reaction: N-Acetyl-D-glucosamine 6-phosphate <-> N-Acetyl-D-glucosamine 1-phosphate (SABIO-RK)